Coffee
Bos taurus, Comparative Toxicogenomics Database, MeSH D003069

Interactions in context:
- Coffee inhibits the reaction [gamma-Aminobutyric Acid results in increased activity of [GABRA1 protein binds to GABRB1 protein]] (PMID 14664509)
